Anabasine + CO2 <=> Piperideine + Nicotinate
KEGG reaction R05128

[Equation]
Anabasine + CO2 <=> Piperideine + Nicotinate

[Compounds]
CO2 (C00011, CO2)
Nicotinate (C00253, C6H5NO2)
Anabasine (C06180, C10H14N2)
Piperideine (C06181, C5H9N)

[Substrate-product pairs]
Anabasine / Piperideine (RC01273)

[Pathways]
Tropane, piperidine and pyridine alkaloid biosynthesis (map00960)
Biosynthesis of secondary metabolites (map01110)

[Comment]
enzyme not yet characterized
